# SNX15
Organism: Homo sapiens
Identifier: Q9NRS6
Protein name: Sorting nexin-15

Regulation collected from pathway and interaction resources:
E2F4 (Transcription factor E2F4) regulates transcription of SNX15 [HTRIdb; PMID 17531812]
FOXP3 (Forkhead box protein P3) regulates transcription of SNX15 [HTRIdb; PMID 20554955]
Binding partners, no direction known: RABAC1 [HPRD, IntAct, SPIKE; PMID 16189514, 25416956]; REEP6 [HuRI, IntAct; PMID 21516116, 25416956, 31515488]; SARAF [HPRD, SPIKE; PMID 16169070, 17145710]

Intercellular roles and location: intracellular